Ortholog: oxidoreductase
KEGG ortholog K21793
Symbol: redK

Reactions catalysed
- 4-Keto-2-undecylpyrroline + NADPH + H+ <=> 2-Undecylpyrrole + NADP+ + H2O (R11663)
- 4-Keto-2-undecylpyrroline + NADH + H+ <=> 2-Undecylpyrrole + NAD+ + H2O (R11666)

Pathways
- Prodigiosin biosynthesis (map00333)
- Metabolic pathways (map01100)
- Biosynthesis of secondary metabolites (map01110)

Modules
- Undecylprodigiosin biosynthesis, L-proline => undecylprodigiosin (M00838)

Cross-references
- COG: COG0451

References
- Williamson NR et al. Biosynthesis of the red antibiotic, prodigiosin, in Serratia: identification of a novel 2-methyl-3-n-amyl-pyrrole (MAP) assembly pathway, definition of the terminal condensing enzyme, and implications for undecylprodigiosin biosynthesis in Streptomyces. Mol Microbiol 56:971-89 (2005) doi:10.1111/j.1365-2958.2005.04602.x
- Cerdeno AM et al. Analysis of the prodiginine biosynthesis gene cluster of Streptomyces coelicolor A3(2): new mechanisms for chain initiation and termination in modular multienzymes. Chem Biol 8:817-29 (2001) doi:10.1016/S1074-5521(01)00054-0
